O,O-diisopropyl-S-benzylthiophosphate
Homo sapiens, Comparative Toxicogenomics Database, MeSH C009897

O,O-diisopropyl-S-benzylthiophosphate results in increased activity of protein:
- NR1I3 (PMID 28927721)

Interactions in context:
- O,O-diisopropyl-S-benzylthiophosphate binds to and results in increased activity of NR1I2 protein (PMID 21115097)
